Text mining of the figure suggests these Homo sapiens genes: TNF, IL6, IL10

Caption: Genomic and non-genomic mechanisms of glucocorticoids. Glucocorticoid genomic pathway is mediated through the cytoplasmic glucocorticoid receptor (cGR) leading to the mechanisms of gene transactivation and transrepression. The non-genomic pathway is mediated through the membrane glucocorticoid receptor (mGR), inhibition of the phospholipase A2, and changes in cell membranes. The arrow in the left depicts the dose of prednisone required to activate these pathways. The upper and lower gray zones represent the doses were genomic (lower gray zone) and non-genomic (upper gray zone) are fully saturated without added benefit and with higher incidence of adverse effects. mGR, membrane glucocorticoid receptor; PLA2, phospholipase A2; cGR, cytoplasmic glucocorticoid receptor; GRE, glucocorticoid response element; Hsp70·HOP·Hsp90, multiprotein complex including chaperones such as heat shock proteins and the glucocorticoid receptor; Hsp90·FKBP52·p23, multiprotein complex including chaperones, co-chaperones, and the glucocorticoid receptor.
Paper: The Use of Glucocorticoids in Lupus Nephritis: New Pathways for an Old Drug. Juan M. Mejía-Vilet, et al. Front Med (Lausanne). 2021;8:622225. PMC7921306, F1
Pathway figure: Genomic and non-genomic mechanisms of glucocorticoids
